# DNA-3-methyladenine glycosylase II
EC 3.2.2.21
Class: Hydrolases > Glycosylases > Hydrolysing N-glycosyl compounds
Systematic name: alkylated-DNA glycohydrolase (releasing methyladenine and methylguanine)
Also called: deoxyribonucleate 3-methyladenine glycosidase II; 3-methyladenine DNA glycosylase II; DNA-3-methyladenine glycosidase II; AlkA

Reaction:
* Hydrolysis of alkylated DNA, releasing 3-methyladenine, 3-methylguanine, 7-methylguanine and 7-methyladenine

Comment:
* Involved in the removal of alkylated bases from DNA in Escherichia coli (cf. EC 2.1.1.63 methylated-DNA---[protein]-cysteine S-methyltransferase).

Orthologs:
* DNA-3-methyladenine glycosylase II (alkA, K01247): budding yeast MAG1; Arabidopsis AT1G19480, AT1G75230, AT3G50880; E. coli alkA
* AraC family transcriptional regulator, regulatory protein of adaptative response / DNA-3-methyladenine glycosylase II (ada-alkA, K13529)
* DNA-3-methyladenine glycosylase (MPG, K03652): human MPG; Arabidopsis AT3G12040

History:
* EC 3.2.2.21 created 1990, modified 2000

References:
* Evensen G and Seeberg E. Adaptation to alkylation resistance involves the induction of a DNA glycosylase. Nature 296:773-5 (1982) PMID:7040984
* Karran P et al. Induction of a DNA glycosylase for N-methylated purines is part of the adaptive response to alkylating agents. Nature 296:770-3 (1982) PMID:7040983
* Riazuddin S and Lindahl T. Properties of 3-methyladenine-DNA glycosylase from Escherichia coli. Biochemistry 17:2110-8 (1978) PMID:352392
* Thomas L et al. Two DNA glycosylases in Escherichia coli which release primarily 3-methyladenine. Biochemistry 21:1162-9 (1982) PMID:7041972
